20-Methyl-21,22-didehydro-20,21-dihydrobotryococcene (cpd31103) in ModelSEED biochemistry

formula C31H52, charge 0, mass 424.4069; SMILES C=CC(C)(/C=C/C(C)CC/C=C(\C)CCC=C(C)C)CC/C=C(\C)CCC(C)C(=C)C; InChIKey UJRFKENHJISTAF-NPFGDSAUSA-N

Synonyms: 3-Methyl-1,2-didehydro-2,3-dihydrobotryococcene; 3-methyl-1,2-didehydro-2,3-dihydrobotryococcene; Isoshowacene; isoshowacene

KEGG C20434; MetaCyc CPD-14792

Formed in:
- S-Adenosyl-L-methionine + C30 botryococcene <=> S-Adenosyl-homocysteine + H+ + 20-Methyl-21,22-didehydro-20,21-dihydrobotryococcene (rxn44591)
Consumed in:
- S-Adenosyl-homocysteine + H+ + 20-Methyl-21,22-didehydro-20,21-dihydrobotryococcene => S-Adenosyl-L-methionine + C30 Botryococcene (rxn40074)
- S-Adenosyl-L-methionine + 20-Methyl-21,22-didehydro-20,21-dihydrobotryococcene <=> S-Adenosyl-homocysteine + H+ + 3,20-Dimethyl-1,2,21,22-tetradehydro-2,3,20,21-tetrahydrobotryococcene (rxn40075)
- S-Adenosyl-L-methionine + 20-Methyl-21,22-didehydro-20,21-dihydrobotryococcene <=> S-Adenosyl-homocysteine + H+ + dimethylbotryococcene (rxn46881)